Organism: Deinococcus-Thermus
Source: RegPrecise 3
Regulator type: Transcription factor
Regulation mode: repressor
Genomes: Deinococcus radiodurans R1 (16 genes); Thermus thermophilus HB27 (13 genes); Deinococcus geothermalis DSM 11300 (17 genes); Thermus aquaticus Y51MC23 (13 genes); Deinococcus deserti VCD115 (17 genes)
Most common sites: TCGTGCCTCTTTTCACGA, TCGTGAATACTTTCACAG, TCGTGAAGAAAGGCACGA, ACGTGATTTCGTTCACGA, TCGTGCGTTTTTTCACGA, TCGTGAATTCCTTCACAG

Regulated gene orthologs, most conserved first:
- nuoA (NADH ubiquinone oxidoreductase chain A (EC 1.6.5.3)): 5 of 5 genomes (DR1506, TTC1920, Dgeo_0909, TaqDRAFT_4255, Deide_05090)
- nuoB (NADH-ubiquinone oxidoreductase chain B (EC 1.6.5.3)): 5 of 5 genomes (DR1505, TTC1919, Dgeo_0910, TaqDRAFT_4256, Deide_05100)
- nuoC (NADH-ubiquinone oxidoreductase chain C (EC 1.6.5.3)): 5 of 5 genomes (DR1504, TTC1918, Dgeo_0911, TaqDRAFT_4257, Deide_05110)
- nuoD (NADH-ubiquinone oxidoreductase chain D (EC 1.6.5.3)): 5 of 5 genomes (DR1503, TTC1917, Dgeo_0912, TaqDRAFT_4258, Deide_05120)
- nuoE (NADH-ubiquinone oxidoreductase chain E (EC 1.6.5.3)): 5 of 5 genomes (DR1501, TTC1916, Dgeo_0913, TaqDRAFT_4259, Deide_05130)
- nuoF (NADH-ubiquinone oxidoreductase chain F (EC 1.6.5.3)): 5 of 5 genomes (DR1500, TTC1915, Dgeo_0914, TaqDRAFT_4260, Deide_05140)
- nuoG (NADH-ubiquinone oxidoreductase chain G (EC 1.6.5.3)): 5 of 5 genomes (DR1499, TTC1914, Dgeo_0915, TaqDRAFT_4261, Deide_05150)
- nuoH (NADH-ubiquinone oxidoreductase chain H (EC 1.6.5.3)): 5 of 5 genomes (DR1498, TTC1913, Dgeo_0916, TaqDRAFT_4262, Deide_05160)
- nuoI (NADH-ubiquinone oxidoreductase chain I (EC 1.6.5.3)): 5 of 5 genomes (DR1497, TTC1912, Dgeo_0917, TaqDRAFT_4263, Deide_05170)
- nuoJ (NADH-ubiquinone oxidoreductase chain J (EC 1.6.5.3)): 5 of 5 genomes (DR1496, TTC1911, Dgeo_0918, TaqDRAFT_4264, Deide_05180)
- nuoK (NADH-ubiquinone oxidoreductase chain K (EC 1.6.5.3)): 5 of 5 genomes (DR1495, TTC1910, Dgeo_0919, TaqDRAFT_4265, Deide_05190)
- nuoL (NADH-ubiquinone oxidoreductase chain L (EC 1.6.5.3)): 5 of 5 genomes (DR1494, TTC1909, Dgeo_0920, TaqDRAFT_4266, Deide_05200)
- nuoM (NADH-ubiquinone oxidoreductase chain M (EC 1.6.5.3)): 5 of 5 genomes (DR1493, TTC1908, Dgeo_0921, TaqDRAFT_4267, Deide_05210)
- nuoN (NADH-ubiquinone oxidoreductase chain N (EC 1.6.5.3)): 3 of 5 genomes (DR1492, Dgeo_0922, Deide_05220)
- ndh (NADH dehydrogenase (EC 1.6.99.3)): 3 of 5 genomes (DR0950, Dgeo_1949, Deide_06790)
- nadC (Quinolinate phosphoribosyltransferase [decarboxylating] (EC 2.4.2.19)): 2 of 5 genomes (Dgeo_1163, Deide_13560)
- nadA (Quinolinate synthetase (EC 4.1.99.-)): 2 of 5 genomes (Dgeo_1164, Deide_13570)
- DR1502 (hypothetical protein): 1 of 5 genomes (DR1502)

Regulog: Rex - Deinococcus-Thermus
Biological process: Energy metabolism
Effector: NADH
Regulator family: Rex
